Source: MetaCyc pathway diagram

Processes:
1. acetyl-CoA + glu <=> coenzyme A + N-acetyl-L-glutamate + H+
   catalysed by: ArgA (inhibited by O-[L-norvalyl-5]-isourea, Cd2+, Cu2+, Hg2+, L-citrulline, Zn2+, L-indospicine, arg); acetylglutamate synthase; ArgJ; Cgl2740
2. N-acetyl-L-glutamate + ATP <=> ADP + N-acetylglutamyl-phosphate
   catalysed by: ArgB (inhibited by arg); ArgB; acetylglutamate kinase / N-acetyl-γ-glutamyl-phosphate reductase
3. N-acetylglutamyl-phosphate + H+ + NADPH <=> N-acetyl-L-glutamate 5-semialdehyde + NADP+ + phosphate
   catalysed by: ArgC (inhibited by Cu2+, Fe2+, a sulfhydryl reagent, Zn2+, Mn2+, Ni2+); ArgC; acetylglutamate kinase / N-acetyl-γ-glutamyl-phosphate reductase
4. glu + N-acetyl-L-glutamate 5-semialdehyde <=> 2-oxoglutarate + N-acetyl-L-ornithine
   catalysed by: AstC; ArgD; GabT; ArgD (needs or is activated by PLP) (inhibited by Fe2+, Cu2+, a sulfhydryl reagent); acetylornithine aminotransferase; AruC
5. N-acetyl-L-ornithine + H2O <=> L-ornithine + acetate
   catalysed by: ArgE; ArgE (needs or is activated by Co2+, phosphate, glutathione, Zn2+) (inhibited by a sulfhydryl reagent, acetate, Cd2+, L-ornithine, N-α-acetyl-DL-norvaline, Ni2+, EDTA, Zn2+, NaF, Cu2+)
6. gln + hydrogencarbonate + 2 ATP + H2O => glu + 2 H+ + 2 ADP + carbamoyl phosphate + phosphate
   catalysed by: carbamoyl phosphate synthetase (CarB, CarA) (needs or is activated by IMP, Mg2+, K+, ammonium, L-ornithine) (inhibited by L-azaserine, 6-diazo-5-oxo-norvaline, L-2-amino-4-oxo-5-chloropentanoate, cyanate, acivicin, 6-diazo-5-oxonorleucine, UMP); carbamoyl-phosphate synthetase A (CarA, CarB) (needs or is activated by K+, Mg2+) (inhibited by tetraethylammonium, tetramethylammonium, triethanolamine, tris, Li+, arg); arginine-specific carbamoyl phosphate synthase (YJR109C, YOR303W); CAD protein; YJL130C (inhibited by UTP); carbamoyl-phosphate synthetase P (pyrimidine-specific carbamoyl-phosphate synthetase (large subunit), pyrimidine-specific carbamoyl-phosphate synthetase (small subunit, glutaminase subunit))
7. L-ornithine + carbamoyl phosphate <=> L-citrulline + H+ + phosphate
   catalysed by: OTCase (needs or is activated by 2-mercaptoethanol [mitochondrial matrix]) (inhibited by Zn2+ [mitochondrial matrix], L-dithiothreitol [mitochondrial matrix], L-norvaline [mitochondrial matrix]); ornithine carbamoyltransferase; ArgF (inhibited by δ-N-(phosphonacetyl)-L-ornithine, Zn2+, 2-aminobutanoate, L-ornithine); ArcB; ArgF; ArgF (inhibited by Zn2+, a sulfhydryl reagent, N-δ-(phosphonoacetyl)-L-ornithine); ArcB (needs or is activated by arg) (inhibited by UTP, ADP, phosphate, CTP, GTP, AMP, ATP); ornithine carbamoyltransferase [mitochondrion]; ArgI (inhibited by phosphate, L-norvaline, N-δ-(phosphonoacetyl)-L-ornithine, a sulfhydryl reagent, Zn2+)
8. L-citrulline + ATP + asp => L-arginino-succinate + AMP + diphosphate + H+
   catalysed by: ArgG; argininosuccinate synthase (needs or is activated by Mg2+); arginosuccinate synthetase
9. L-arginino-succinate <=> fumarate + arg
   catalysed by: ASAL; ArgH; argininosuccinate lyase; ArgH (needs or is activated by Co2+, Ni2+) (inhibited by a sulfhydryl reagent, Zn2+)

Pathway name: L-arginine biosynthesis I (via L-ornithine)

Identifier: ARGSYN-PWY
